SynGO synapse annotation of Snx27
GO-CAM causal activity model. Organism: Mus musculus.
Rationale: Fig. 4A shows colocalization of SNX27 with early endosomes marked by Rab5 in postsynaptic puncta of hippocampal neurons (16 DIV).. Experimental description: "Hippocampal neuronal cultures were prepared from P0 mouse pups", p. 11 GFP-SNX27 and mCherry SNX27 were generated by subcloning human SNX27 (Origene) into pEGFP-N1 or pmCherry-N1 (Clontech) using Bgl11 and BamH1. The source or generation of the antibody for targeting endogenous SNX27 and Rab5 is not described.
Gene products: Snx27

Annotated activities:
1. activity of Snx27 [cell-based assay, confocal microscopy, immunodetection assay: PMID 24458027]
   occurs in: postsynaptic early endosome (part of glutamatergic synapse (part of hippocampal formation)) [PMID 24458027]